OR5M11 (olfactory receptor, family 5, subfamily M, member 11)
Signalling relations curated in SPIKE. Organism: Homo sapiens.

- Member of: Olfactory receptors-F5 (family)